Complex: Non-canonical polycomb repressive complex 1.4, RNF2-YAF2 variant
Organism: Homo sapiens
Complex Portal accession: CPX-2282
Also called: ncPRC1.4 complex; Non-canonical PRC1 complex

E3 ubiquitin-protein ligase that acts as a transcriptional repressor by mediating the monoubiquitination of Lys-119 of histone H2A, compacting chromatin, stalling RNA polymerase II and transcriptionally silencing genes critical for development.

Properties: The RNF2 and PCGF component associate through extensive contacts between partially hydrophilic surfaces of their RING fingers, forming a heterodimeric RING ubiquitin ligase.

Gene Ontology: chromatin (GO:0000785); heterochromatin formation (GO:0031507); PRC1 complex (GO:0035102); negative regulation of DNA-templated transcription (GO:0045892); histone ubiquitin ligase activity (H2A-K119 specific) (GO:0140862)

Components:
- BMI1 (Polycomb complex protein BMI-1, UniProt P35226)
- YAF2 (YY1-associated factor 2, UniProt Q8IY57)
- RNF2 (E3 ubiquitin-protein ligase RING2, UniProt Q99496)

EC: 2.3.2.27
Evidence: biological system reconstruction evidence based on inference from background scientific knowledge used in manual assertion (ECO:0005547)
References: PMID 22325352, PMID 33202645